Organism: Streptococcaceae
Source: RegPrecise 3
Regulator type: RNA regulatory element
Genomes: Lactococcus lactis subsp. cremoris SK11 (10 genes); Lactococcus lactis subsp. lactis Il1403 (9 genes)

Regulated gene orthologs, most conserved first:
- metQ (Methionine ABC transporter substrate-binding protein): 2 of 2 genomes (LACR_0360, L117444)
- metN (Methionine ABC transporter ATP-binding protein): 2 of 2 genomes (LACR_0365, L121289)
- metP (Methionine ABC transporter permease protein): 2 of 2 genomes (LACR_0366, L122401)
- mtsA (Substrate-specific component MtsA of methionine-regulated ECF transporter): 2 of 2 genomes (LACR_0367, L123147)
- mtsB (Duplicated ATPase component MtsB of energizing module of methionine-regulated ECF transporter): 2 of 2 genomes (LACR_0368, L123777)
- mtsC (Transmembrane component MtsC of energizing module of methionine-regulated ECF transporter): 2 of 2 genomes (LACR_0369, L125503)

Regulog: T-box(Met) - Streptococcaceae
Biological process: Amino acid metabolism
Effector: Met-tRNA
Regulator family: RF00230
